Pathway figure: Tumor-intrinsic epigenetic mechanisms suppressing antigen presentation and T-Cell function in glioblastoma
Paper: Beyond the genome: epigenetic regulation of immune responses and T cells in brain tumors. Shuo Sun, et al. Front Immunol. 2025 Nov 18;16(NA). PMC12669232, F2
Text mining of the figure suggests these Homo sapiens genes: TAP2, TAP1, APC

Caption: Tumor-intrinsic epigenetic mechanisms suppressing antigen presentation and T-Cell function in glioblastoma. Epigenetic dysregulation in glioblastoma (GBM) reprograms tumor cells to evade immune recognition and induce T-cell dysfunction. DNA hypermethylation and repressive histone marks (H3K27me3, H3K9me2/3) silence antigen-presentation genes (MHC I/II, TAP1/2, CIITA) and interferon pathway regulators, diminishing tumor visibility to cytotoxic T cells. Aberrant chromatin remodeling and dysregulated non-coding RNAs further suppress cytokine secretion and T-cell priming. Elevated PD-L1 expression and co-inhibitory signaling through PD-1, CTLA-4, and TIM-3 pathways reinforce T-cell exhaustion and immune escape. Collectively, these tumor-intrinsic epigenetic alterations establish a transcriptionally repressed, immune-cold microenvironment that undermines effective antitumor immunity
